Phosphatidylethanolamine Biosynthesis PE(11M3/9D5) (SMP0030371, PW031253)

Organism: Homo sapiens
Category: Metabolite Pathway / Metabolic

Description
Phosphatidylethanolamines (PE) are a class of phospholipids that incorporate a phosphoric acid headgroup into a diacylglycerol backbone. They are the second most abundant phospholipid in eukaryotic cell membranes, and contrary to phosphatidylcholine, it is concentrated with phosphatidylserine in the cell membrane's inner leaflet. In Homo sapiens, there exist two phosphatidylethanolamine biosynthesis pathways. In the visualization, all enzymes that are dark green in colour are membrane-localized. The first pathway synthesizes phosphatidylethanolamine from ethanolamine via the Kennedy pathway. First, the cytosol-localized enzyme choline/ethanolamine kinase catalyzes the conversion of choline into phosphocholine. Second, choline-phosphate cytidylyltransferase, localized to the endoplasmic reticulum membrane, catalyzes the conversion of phosphocholine to CDP-choline. Last, choline/ethanolaminephosphotransferase catalyzes phosphatidylcholine biosynthesis from CDP-choline. It requires either magnesium or manganese ions as cofactors. Phosphatidylethanolamine is also synthesized from phosphatidylserine at the mitochondrial inner membrane by phosphatidylserine decarboxylase. Phosphatidylserine, itself, is synthesized using a base-exchange reaction with phosphatidylcholine. This reaction is catalyzed by phosphatidylserine synthase which is located in the endoplasmic reticulum membrane.

Steps
1. PC(11M3/9D5) + L-Serine => PS(11M3/9D5) + Choline; catalyst: Phosphatidylserine synthase 1 (PTDSS1); EC 2.7.8.-
2. PS(11M3/9D5) => Carbon dioxide + PE(11M3/9D5); catalyst: Phosphatidylserine decarboxylase proenzyme (PISD)
3. Ethanolamine + Adenosine triphosphate => Adenosine diphosphate + Hydrogen Ion + O-Phosphoethanolamine; catalyst: Choline kinase alpha (CHKA); EC 2.7.1.82
4. Cytidine triphosphate + O-Phosphoethanolamine => CDP-Ethanolamine + Pyrophosphate; catalyst: Ethanolamine-phosphate cytidylyltransferase (PCYT2); EC 2.7.7.14
5. CDP-Ethanolamine + DG(11M3/9D5/0:0) => Cytidine monophosphate + PE(11M3/9D5); catalyst: Choline/ethanolaminephosphotransferase 1 (CEPT1)

Linked pathways
Phosphatidylcholine Biosynthesis via PC(11M3/9D5)

Proteins
Phosphatidylserine synthase 1 (PTDSS1, P48651); Phosphatidylserine decarboxylase proenzyme (PISD, Q9UG56); Ethanolamine-phosphate cytidylyltransferase (PCYT2, Q99447); Choline/ethanolaminephosphotransferase 1 (CEPT1, Q9Y6K0); Choline kinase alpha (CHKA, P35790)

Metabolites
Adenosine diphosphate; Adenosine triphosphate; CDP-Ethanolamine; Carbon dioxide; Choline; Cytidine monophosphate; Cytidine triphosphate; DG(11M3/9D5/0:0); Ethanolamine; Hydrogen Ion; L-Serine; O-Phosphoethanolamine; PC(11M3/9D5); PE(11M3/9D5); PS(11M3/9D5); Pyrophosphate

References
PMID 22791820, PMID 10893425, PMID 19915674, PMID 1618328, PMID 16554811, PMID 15489334, PMID 9083101, PMID 14702039